Insight into the symbiotic lifestyle of DPANN archaea revealed by cultivation and genome analyses
Insight into the symbiotic lifestyle of DPANN archaea revealed by cultivation and genome analyses. Hiroyuki D. Sakai, et al. Proc Natl Acad Sci U S A. 2022 Jan 18;119(3):e2115449119. PMC8784108, F4

Overview of the potential metabolic capability of ARM-1 inferred from genomic information. Metabolic pathways were constructed based on the annotation of predicted genes (Dataset S4). Gray indicates the lack of a gene. The total number of genes is indicated in parentheses near the gene name. See SI Appendix, Figs. S8 and S9 for the TCA cycle and mevalonate pathway.

Text mining of the figure suggests these Homo sapiens genes: HADH, TBP, FEN1, POLD1, POLD2, POLB
